MNXR172961: reaction in the MetaNetX namespace

Reaction: Unknown + NADP(+) + H2O = (S)-rosmarinic acid + O2 + NADPH
Not balanced or not checked.

The same reaction in each source database:
- SABIO-RK 15193: H+ + NADPH + O2 + Rosmarinate = Unknown + H2O + NADP+
